Organism: Homo sapiens
Source: DisGeNet, disease

Members (3):
- ETFA, ETFB, ETFDH

Category: Multiple Acyl Coenzyme A Dehydrogenase Deficiency